# fur regulon

Organism: Corynebacterium glutamicum ATCC 13032
Source: CoryneRegNet 7

Repressed targets (10):
Operon starting at cg0042
  - cg0040: experimental, PMID 20055984
  - cg0041: experimental, PMID 20055984
  - cg0042: site taatgataacggttatcattt, experimental, PMID 20055984
Operon starting at cg2911
  - cg2913: experimental, PMID 20055984
  - cg2911: site tgttgacatcctttttcaata, experimental, PMID 20055984
  - cg2912: experimental, PMID 20055984
- cg0043: site aaatgataaccgttatcatta, experimental, PMID 20055984
- cg0794: site tattgaaaacaatttccatta and tattgaaaatgattcccaaaa, experimental, PMID 20055984
- cg0795: site taatggaaattgttttcaata and ttttgggaatcattttcaata, experimental, PMID 20055984
Operon starting at cg1447
  - cg1447: site tttcaataacgtttcaataag, experimental, PMID 23061624

Regulator gene: cg2502
